PRPS1: innate immunity interactions
Curated in InnateDB. Organism: Homo sapiens.

PRPS1 interacts with YWHAE (physical association). anti tag coimmunoprecipitation, epithelial cell, embryonic kidney cell line, PMID 20462248; affinity chromatography technology, PMID 20462248